3-Oxohexadecanoyl-[acp]
KEGG compound C05762
Also called: 3-Oxohexadecanoyl-[acyl-carrier protein]

## Properties
Formula: C16H29O2SR

## Reactions
(3R)-3-Hydroxypalmitoyl-[acyl-carrier protein] + NADP+ <=> 3-Oxohexadecanoyl-[acp] + NADPH + H+ (R04543, EC 1.1.1.100, 2.3.1.85)
Tetradecanoyl-[acp] + Malonyl-[acyl-carrier protein] <=> 3-Oxohexadecanoyl-[acp] + CO2 + Acyl-carrier protein (R04968, EC 2.3.1.179, 2.3.1.41)

## Pathways
Fatty acid biosynthesis (map00061)
Metabolic pathways (map01100)
Fatty acid metabolism (map01212)

## Modules
Fatty acid biosynthesis, elongation (M00083)

## Classification
Lipids > FA  Fatty acyls > FA07 Fatty esters > FA0706 Fatty acyl ACPs

## Comment
Generic compound in reaction hierarchy

## Cross-references
PubChem: 8057
ChEBI: 1639
LIPIDMAPS: LMFA07060019
